MNXR155725: Delta-15 desaturase

Reaction: Linoleoyl-ACP (n-C18 2ACP) + O2 + NADPH = A-lineloyl-ACP (n-C18 3ACP) + NADP(+) + 2 H2O
Not balanced or not checked.
Compounds:
- Linoleoyl-ACP (n-C18 2ACP) (MNXM146580; biggM:octe_9_12_ACP)
- O2 (MNXM735438; chebi:15379), O2, charge 0, SMILES O=O
- NADPH (MNXM738702; chebi:57783), C21H26N7O17P3, charge -4, SMILES NC(=O)C1=CN([C@@H]2O[C@H](COP(=O)([O-])OP(=O)([O-])OC[C@H]3O[C@@H](N4C=NC5=C4N=CN=C5N)[C@H](OP(=O)([O-])[O-])[C@@H]3O)[C@@H](O)[C@H]2O)C=CC1
- A-lineloyl-ACP (n-C18 3ACP) (MNXM147025; biggM:octe_9_12_15_ACP)
- NADP(+) (MNXM5; chebi:58349), C21H25N7O17P3, charge -3, SMILES NC(=O)C1=CC=C[N+]([C@@H]2O[C@H](COP(=O)([O-])OP(=O)([O-])OC[C@H]3O[C@@H](N4C=NC5=C4N=CN=C5N)[C@H](OP(=O)([O-])[O-])[C@@H]3O)[C@@H](O)[C@H]2O)=C1
- H2O (WATER; mnx:WATER), H2O, charge 0, SMILES [H]O[H]

The same reaction in each source database:
- BiGG DES2_15 (Delta-15 desaturase): 2 H2O H2O + Nicotinamide adenine dinucleotide phosphate + A-lineloyl-ACP (n-C18 3ACP) = H+ + Nicotinamide adenine dinucleotide phosphate - reduced + O2 O2 + Linoleoyl-ACP (n-C18 2ACP)
